Class: protein

Ligands:
geldanamycin (inhibitor, inhibition, family selective; pIC50 6.6; human; PMID 24984936)
luminespib (inhibitor, inhibition; pIC50 8.7; human)

Target: heat shock protein 90 alpha family class B member 1
Family: Heat shock proteins
Genes: human HSP90AB1; mouse Hsp90ab1; rat Hsp90ab1